potassium persulfate
Homo sapiens, Comparative Toxicogenomics Database, MeSH C009007

Potassium persulfate results in increased expression of protein:
- A2M, AMY1A, APOA1, B2M, CP, CST4, DMBT1, ELANE, GC, LACRT, LCN1, LCN2, LTF, LYZ, MSMB, MUC5B, PIP, S100A7, S100A9, SCGB1D1, SCGB2A1, ZG16B (PMID 20815409)
